ModelSEED model template for Gram-positive bacteria, version 7. Each reaction is followed by the functional roles that bring it into a model.

2 5-Aminolevulinate => 2 H2O + H+ + Porphobilinogen (rxn00029; conditional)
  requires: Porphobilinogen synthase (EC 4.2.1.24)
H2O + 4 Porphobilinogen => 4 NH3 + Hydroxymethylbilane (rxn00060; conditional)
  requires: Porphobilinogen deaminase (EC 2.5.1.61)
Hydroxymethylbilane <=> H2O + UroporphyrinogenIII (rxn02264; conditional)
  requires: Uroporphyrinogen-III synthase (EC 4.2.1.75) OR Putative uroporphyrinogen-III synthase (EC 4.2.1.75), related to YjjA (in BS) OR Uroporphyrinogen-III synthase in Bacteroidetes, divergent, putative (EC 4.2.1.75) OR uroporphyrinogen-III synthase HemD, putative
2 S-Adenosyl-L-methionine + UroporphyrinogenIII <=> 2 S-Adenosyl-homocysteine + H+ + Precorrin 2 (rxn02287; conditional)
NAD + Precorrin 2 <=> NADH + 2 H+ + Sirohydrochlorin (rxn02774; conditional)
  requires: Precorrin-2 oxidase (EC 1.3.1.76)
Co2+ + Sirohydrochlorin <=> 2 H+ + Cobalt-precorrin 2 (rxn04045; conditional)
  requires: Sirohydrochlorin cobaltochelatase (EC 4.99.1.3) OR Sirohydrochlorin cobaltochelatase CbiK (EC 4.99.1.3) OR Sirohydrochlorin cobaltochelatase CbiX(long) (EC 4.99.1.3) OR Sirohydrochlorin cobaltochelatase CbiX(small) (EC 4.99.1.3)
S-Adenosyl-L-methionine + Cobalt-precorrin 2 <=> S-Adenosyl-homocysteine + H+ + Cobalt-factor III (rxn14270; conditional)
  requires: Cobalt-precorrin-2 C(20)-methyltransferase (EC 2.1.1.151)
2 H2O + NAD + 2 Vitamin B12r <=> NADH + 5 H+ + 2 Aquacobalamin (rxn00072; conditional)
NAD + H+ + 2 Cbl <=> NADH + 2 Vitamin B12r (rxn00074; conditional)
  requires: Cob(II)alamin reductase OR cob(II)alamin reductase (EC 1.16.1.4)
NADPH + 5 H+ + 2 Aquacobalamin <=> 2 H2O + NADP + 2 Vitamin B12r (rxn00080; conditional)
ATP + Cbl <=> Calomide + Triphosphate (rxn01084; conditional)
  requires: Cob(I)alamin adenosyltransferase (EC 2.5.1.17) OR ATP:Cob(I)alamin adenosyltransferase (EC 2.5.1.17)
Pyruvate + 5-Aminolevulinate <=> L-Alanine + 4,5-Dioxopentanoate (rxn01628; conditional)
  requires: aminolevulinate transaminase (EC 2.6.1.43)
5-Aminolevulinate <=> L-Glutamate1-semialdehyde (rxn01629; conditional)
  requires: Glutamate-1-semialdehyde aminotransferase (EC 5.4.3.8) OR glutamate-1-semialdehyde 2,1-aminomutase (EC 5.4.3.8)
2 H+ + 2 UDPglucuronate + Bilirubin <=> 2 UDP + Bilirubin-bisglucuronoside (rxn01721; conditional)
  requires: glucuronosyltransferase (EC 2.4.1.17)
2 H2O + Bilirubin-bisglucuronoside + 3 AH2 <=> 2 Glucuronate + D-Urobilinogen + 3 A (rxn14254; conditional)
  requires: Beta-glucuronidase (EC 3.2.1.31)
O2 + 2 D-Urobilinogen => 2 H2O + 2 D-Urobilin (rxn00051; gapfilling)
NAD + Bilirubin <=> NADH + H+ + Biliverdin (rxn01722; conditional)
  requires: Biliverdin reductase (EC 1.3.1.24)
4 H+ + Biliverdin + Reducedferredoxin <=> (3Z)-Phycocyanobilin + Oxidizedferredoxin (rxn06980; conditional)
  requires: Phycocyanobilin:ferredoxin oxidoreductase PcyA (EC 1.3.7.5)
(3Z)-Phytochromobilin + 2 Oxidizedferredoxin <=> 2 H+ + Biliverdin + 2 Reducedferredoxin (rxn11991; conditional)
  requires: Phytochromobilin:ferredoxin oxidoreductase (EC 1.3.7.4)
2 H+ + Biliverdin + Reducedferredoxin <=> 15,16-Dihydrobiliverdin + Oxidizedferredoxin (rxn06981; conditional)
  requires: 15,16-dihydrobiliverdin:ferredoxin oxidoreductase PebA (EC 1.3.7.2)
2 H+ + 15,16-Dihydrobiliverdin + Reducedferredoxin <=> (3Z)-Phycoerythrobilin + Oxidizedferredoxin (rxn06982; conditional)
  requires: Phycoerythrobilin:ferredoxin oxidoreductase PebB (EC 1.3.7.3)
(3Z)-Phycocyanobilin <=> (3Z)-Phycoerythrobilin (rxn11640; gapfilling)
NADP + Bilirubin <=> NADPH + H+ + Biliverdin (rxn01723; conditional)
  requires: Biliverdin reductase (EC 1.3.1.24)
O2 + 2 Bilirubin => 2 H2O + 2 Biliverdin (rxn01724; conditional)
  requires: bilirubin oxidase (EC 1.3.3.5)
2 H+ + Siroheme <=> Sirohydrochlorin + Fe+2 (rxn02056; conditional)
  requires: Sirohydrochlorin ferrochelatase (EC 4.99.1.4) OR Sirohydrochlorin ferrochelatase SirB (EC 4.99.1.4) OR Sirohydrochlorin ferrochelatase activity of CysG (EC 4.99.1.4)
O2 + 4 H+ + 4 Fe+2 => 2 H2O + 4 Fe+3 (rxn00056; conditional)
  requires: Ferroxidase (EC 1.16.3.1) OR Bacterioferritin (EC 1.16.3.1)
NADP + HCN + Cbl <=> NADPH + 3 H+ + Dicopac (rxn02151; conditional)
  requires: cyanocobalamin reductase (cyanide-eliminating) (EC 1.16.1.6)
Nicotinate ribonucleotide + Dimethylbenzimidazole <=> H+ + Niacin + alpha-Ribazole 5'-phosphate (rxn02897; conditional)
  requires: Nicotinate-nucleotide--dimethylbenzimidazole phosphoribosyltransferase (EC 2.4.2.21)
H2O + alpha-Ribazole 5'-phosphate => Phosphate + alpha-Ribazole (rxn03150; conditional)
  requires: Alpha-ribazole-5'-phosphate phosphatase (EC 3.1.3.73)
alpha-Ribazole + Adenosylcobinamide-GDP <=> H+ + GMP + Calomide (rxn03538; conditional)
  requires: Cobalamin synthase OR Cobalamin synthase (EC 2.7.8.26)
2 S-Adenosyl-L-methionine + Precorrin 6B => CO2 + 2 S-Adenosyl-homocysteine + 2 H+ + Precorrin 8 (rxn03491; conditional)
  requires: Cobalt-precorrin-6y C15-methyltransferase [decarboxylating] (EC 2.1.1.-) OR Cobalt-precorrin-6y C5-methyltransferase (EC 2.1.1.-) OR precorrin-6Y C5,15-methyltransferase (decarboxylating) (EC 2.1.1.132)
3 H+ + Precorrin 8 <=> Hydrogenobyrinate (rxn03512; conditional)
  requires: Precorrin-8X methylmutase (EC 5.4.99.61)
2 H2O + 2 ATP + 2 L-Glutamine + Hydrogenobyrinate => 2 ADP + 2 Phosphate + 2 L-Glutamate + 2 H+ + Hydrogenobyrinate diamide (rxn06887; conditional)
  requires: Hydrogenobyrinic acid a,c-diamide synthase (glutamine-hydrolyzing) (EC 6.3.5.9)
H2O + ATP + Co2+ + Hydrogenobyrinate diamide <=> ADP + Phosphate + 2 H+ + Cob(II)yrinate diamide (rxn03542; conditional)
  requires: (Aerobic cobaltochelatase CobN subunit (EC 6.6.1.2) AND Aerobic cobaltochelatase CobS subunit (EC 6.6.1.2) AND Aerobic cobaltochelatase CobT subunit (EC 6.6.1.2)) OR CobN/magnesium chelatase family protein OR CobN component of cobalt chelatase involved in B12 biosynthesis OR CobS-like protein OR CobN-like chelatase BtuS for metalloporphyrine salvage
FMNH2 + 2 Cob(II)yrinate diamide <=> FMN + 3 H+ + 2 Cob(I)yrinate diamide (rxn11650; conditional)
  requires: 4-hydroxyphenylacetate 3-monooxygenase, reductase component (EC 1.6.8.-)
ATP + H+ + Cob(I)yrinate diamide => Triphosphate + Adenosyl cobyrinate diamide (rxn03535; conditional)
  requires: Cob(I)alamin adenosyltransferase PduO (EC 2.5.1.17) OR Cob(I)alamin adenosyltransferase (EC 2.5.1.17) OR ATP:Cob(I)alamin adenosyltransferase (EC 2.5.1.17)
4 H2O + 4 ATP + 4 L-Glutamine + Adenosyl cobyrinate diamide => 4 ADP + 4 Phosphate + 4 L-Glutamate + 4 H+ + Adenosylcobyric acid (rxn03540; conditional)
  requires: Cobyric acid synthase OR Cobyric acid synthase (EC 6.3.5.10)
1-Aminopropan-2-ol + Adenosylcobyric acid <=> H2O + Adenosyl cobinamide (rxn03541; conditional)
  requires: Adenosylcobinamide amidohydrolase (EC 3.5.1.90)
ATP + Adenosyl cobinamide => ADP + H+ + Adenosyl cobinamide phosphate (rxn03536; conditional)
  requires: Adenosylcobinamide kinase (EC 2.7.1.156)
GTP + Adenosyl cobinamide phosphate => PPi + H+ + Adenosylcobinamide-GDP (rxn03537; conditional)
  requires: Adenosylcobinamide-phosphate guanylyltransferase (EC 2.7.7.62)
NADP + Precorrin 6B <=> NADPH + H+ + Precorrin 6A (rxn03492; conditional)
  requires: Cobalt-precorrin-6x reductase (EC 1.3.1.54) OR Cobalt-precorrin-6A reductase (EC 1.3.1.54) OR precorrin-6A reductase (EC 1.3.1.54)
S-Adenosyl-L-methionine + Cobalt-precorrin 3 <=> S-Adenosyl-homocysteine + Cobalt-precorrin 4 (rxn04047; conditional)
  requires: Cobalt-precorrin-3 C(17)-methyltransferase (EC 2.1.1.272)
S-Adenosyl-L-methionine + Cobalt-precorrin 4 <=> S-Adenosyl-homocysteine + H+ + Cobalt-precorrin 5 (rxn04048; conditional)
  requires: Cobalt-precorrin-4 C(11)-methyltransferase (EC 2.1.1.271)
H2O + Cobalt-precorrin 5 <=> Acetaldehyde + Cobalt-precorrin 5B (rxn07586; conditional)
  requires: Cobalamin biosynthesis protein CbiG OR cobalt-precorrin 5A hydrolase (EC 3.7.1.12)
S-Adenosyl-L-methionine + Cobalt-precorrin 5B <=> S-Adenosyl-homocysteine + H+ + Cobalt-precorrin 6 (rxn07587; conditional)
  requires: cobalt-precorrin-5B (C1)-methyltransferase (EC 2.1.1.195)
NADPH + H+ + Cobalt-precorrin 6 <=> NADP + Cobalt-precorrin 6B (rxn04050; conditional)
  requires: Cobalt-precorrin-6A reductase (EC 1.3.1.106)
O2 + 2 Urobilinogen => 2 H2O + 2 I-Urobilin (rxn04148; gapfilling)
O2 + 2 L-Urobilinogen => 2 H2O + 2 L-Urobilin (rxn04149; gapfilling)
NADPH + H+ + Divinyl chlorophyllide a <=> NADP + Chlorophyllide (rxn04159; conditional)
  requires: Divinyl protochlorophyllide a 8-vinyl-reductase (EC 1.3.1.75)
NADP + Chlorophyllide <=> NADPH + H+ + Protochlorophyllide (rxn02716; conditional)
  requires: Light-dependent protochlorophyllide reductase (EC 1.3.1.33)
H2O + ATP + H+ + Protochlorophyllide => ADP + Phosphate + Chlorophyllide (rxn04160; conditional)
  requires: Light-independent protochlorophyllide reductase subunit B (EC 1.18.-.-) AND Light-independent protochlorophyllide reductase subunit N (EC 1.18.-.-) AND Light-independent protochlorophyllide reductase iron-sulfur ATP-binding protein ChlL (EC 1.18.-.-)
H+ + Chlorophyllide + Phytyl diphosphate => PPi + Chlorophyll a (rxn04161; conditional)
  requires: Chlorophyll a synthase ChlG (EC 2.5.1.62)
H2O + Chlorophyll a <=> 2 H+ + Phytol + Chlorophyllide (rxn03895; conditional)
  requires: Chlorophyllase (EC 3.1.1.14)
NADPH + O2 + 2 H+ + Chlorophyllide => H2O + NADP + 7-Hydroxychlorophyllide a (rxn11737; conditional)
  requires: chlorophyllide-a oxygenase (EC 1.14.13.122)
NADPH + O2 + H+ + 7-Hydroxychlorophyllide a => 2 H2O + NADP + Chlorophyllide b (rxn11738; conditional)
  requires: chlorophyll(ide) b reductase (EC 1.1.1.294)
H+ + Phytyl diphosphate + Chlorophyllide b <=> PPi + Chlorophyll b (rxn15937; conditional)
  requires: Chlorophyll a synthase ChlG (EC 2.5.1.62)
H2O + Chlorophyll b <=> 2 H+ + Phytol + Chlorophyllide b (rxn15938; conditional)
  requires: Chlorophyllase (EC 3.1.1.14)
NADP + Divinyl chlorophyllide a <=> NADPH + H+ + Divinylprotochlorophyllide (rxn04162; conditional)
  requires: Light-dependent protochlorophyllide reductase (EC 1.3.1.33)
2 H+ + Divinylprotochlorophyllide <=> Protochlorophyllide (rxn04158; conditional)
  requires: Protein BchJ, involved in reduction of C-8 vinyl of divinyl protochlorophyllide
ATP + L-Threonine => ADP + H+ + L-Threonine phosphate (rxn04386; conditional)
  requires: L-threonine kinase in B12 biosynthesis (EC 2.7.1.177)
H+ + L-Threonine phosphate => CO2 + (R)-1-Aminopropan-2-yl phosphate (rxn04385; conditional)
  requires: L-threonine 3-O-phosphate decarboxylase (EC 4.1.1.81)
ATP + (R)-1-Aminopropan-2-yl phosphate + Adenosylcobyric acid => ADP + Phosphate + H+ + Adenosyl cobinamide phosphate (rxn04384; conditional)
  requires: Adenosylcobinamide-phosphate synthase OR adenosylcobinamide-phosphate synthase (EC 6.3.1.10)
ATP + H+ + Cobinamide => Triphosphate + Adenosyl cobinamide (rxn05029; conditional)
  requires: Cob(I)alamin adenosyltransferase PduO (EC 2.5.1.17) OR Cob(I)alamin adenosyltransferase (EC 2.5.1.17) OR ATP:Cob(I)alamin adenosyltransferase (EC 2.5.1.17) OR ATP:Cob(I)alamin adenosyltransferase (EC 2.5.1.17), glycolate utilization OR ATP:Cob(I)alamin adenosyltransferase (EC 2.5.1.17), ethanolamine utilization OR Cob(I)alamin adenosyltransferase (EC 2.5.1.17), clustered with cobalamin synthesis
GTP + Adenosyl cobinamide => GDP + H+ + Adenosyl cobinamide phosphate (rxn04413; conditional)
  requires: Adenosylcobinamide kinase (EC 2.7.1.156)
S-Adenosyl-L-methionine + Cobalt-precorrin 6B <=> S-Adenosyl-homocysteine + H+ + Cobalt-precorrin 7 (rxn07588; conditional)
  requires: Cobalt-precorrin-6y C5-methyltransferase (EC 2.1.1.-) OR Cobalt-precorrin-6B C15-methyltransferase [decarboxylating] (EC 2.1.1.196)
S-Adenosyl-L-methionine + Cobalt-precorrin 7 => CO2 + S-Adenosyl-homocysteine + Cobalt-precorrin 8 (rxn07589; conditional)
  requires: cobalt-precorrin-7 (C5)-methyltransferase (EC 2.1.1.289)
2 H+ + Cobalt-precorrin 8 <=> Cobyrinate (rxn04052; conditional)
  requires: Cobalt-precorrin-8 methylmutase (EC 5.4.99.60)
2 H2O + 2 ATP + 2 L-Glutamine + Cobyrinate => 2 ADP + 2 Phosphate + 2 L-Glutamate + 2 H+ + Cob(II)yrinate diamide (rxn06979; conditional)
  requires: Cobyrinic acid A,C-diamide synthase OR (Cobyrinic acid a,c-diamide synthetase (EC 6.3.5.11) AND Protein similar to cobyrinic acid a,c-diamide synthetase clustered with dissimilatory sulfite reductase)
H2O + Pheophorbide a => CO2 + Methanol + Pyropheophorbide a (rxn13971; conditional)
  requires: pheophorbidase (EC 3.1.1.82)
NADPH + O2 + H+ + Pheophorbide a => NADP + Red chlorophyll catabolite (rxn14170; conditional)
  requires: Pheophorbide a oxygenase (EC 1.14.12.20)
NADPH + Red chlorophyll catabolite => NADP + Primary fluorescent chlorophyll catabolite (rxn15900; conditional)
  requires: Red chlorophyll catabolite reductase (EC 1.3.1.80)
NADP + 7(1)-Hydroxychlorophyll a <=> NADPH + 2 H+ + Chlorophyll b (rxn15940; conditional)
  requires: Chlorophyll b reductase (EC 1.1.1.294)
S-Adenosyl-L-methionine + Cobalt-precorrin 7 <=> S-Adenosyl-homocysteine + Cobalt-precorrin 8 (rxn39860; conditional)
  requires: cobalt-precorrin-7 (C5)-methyltransferase (EC 2.1.1.289)
Protoporphyrin + Fe+2 <=> Heme + 2 H+ (rxn00224; conditional)
  requires: Ferrochelatase, protoheme ferro-lyase (EC 4.99.1.1) OR Ferrous iron transport peroxidase EfeB
H2O + Heme + Farnesyldiphosphate => PPi + H+ + hemeO (rxn05120; conditional)
  requires: Heme O synthase, protoheme IX farnesyltransferase, COX10-CtaB AND Heme O synthase, protoheme IX farnesyltransferase (EC 2.5.1.-) COX10-CtaB
hemeO <=> hemeA (rxn05121; conditional)
  requires: Heme A synthase, cytochrome oxidase biogenesis protein Cox15-CtaA OR Heme A synthase, compact archaeal variant cCtaA
Hydroxymethylbilane <=> H2O + UroporphyrinogenI (rxn02265; gapfilling)
4 H+ + UroporphyrinogenI => 4 CO2 + CoproporphyrinogenI (rxn03384; conditional)
  requires: Uroporphyrinogen III decarboxylase (EC 4.1.1.37)
4 H+ + UroporphyrinogenIII => 4 CO2 + CoproporphyrinogenIII (rxn02288; conditional)
  requires: Uroporphyrinogen III decarboxylase (EC 4.1.1.37)
O2 + 2 H+ + CoproporphyrinogenIII => 2 H2O + 2 CO2 + ProtoporphyrinogenIX (rxn02303; conditional)
  requires: Coproporphyrinogen III oxidase, aerobic (EC 1.3.3.3)
3 O2 + 2 ProtoporphyrinogenIX => 6 H2O + 2 Protoporphyrin (rxn02304; conditional)
  requires: Protoporphyrinogen IX oxidase, aerobic, HemY (EC 1.3.3.4)
H2O + ATP + Mg + Protoporphyrin => ADP + Phosphate + 3 H+ + Mg-protoporphyrin IX (rxn02733; conditional)
  requires: Protoporphyrin IX Mg-chelatase subunit D (EC 6.6.1.1) AND Protoporphyrin IX Mg-chelatase subunit I (EC 6.6.1.1) AND Protoporphyrin IX Mg-chelatase subunit H (EC 6.6.1.1)
S-Adenosyl-L-methionine + Mg-protoporphyrin IX <=> S-Adenosyl-homocysteine + Mg-Protoporphyrin IX 13-monomethyl ester (rxn02959; conditional)
  requires: Mg-protoporphyrin O-methyltransferase (EC 2.1.1.11)
NADPH + O2 + H+ + Mg-Protoporphyrin IX 13-monomethyl ester => H2O + NADP + 13(1)-Hydroxy-Mg-protoporphyrin IX 13-monomethyl ester (rxn04152; conditional)
  requires: Mg protoporphyrin IX monomethyl ester oxidative cyclase (aerobic) (EC 1.14.13.81)
NADPH + O2 + H+ + 13(1)-Hydroxy-Mg-protoporphyrin IX 13-monomethyl ester => 2 H2O + NADP + 13(1)-Oxo-Mg-protoporphyrin IX 13-monomethyl ester (rxn04153; conditional)
  requires: Mg protoporphyrin IX monomethyl ester oxidative cyclase (aerobic) (EC 1.14.13.81)
NADPH + O2 + 13(1)-Oxo-Mg-protoporphyrin IX 13-monomethyl ester => 2 H2O + NADP + Divinylprotochlorophyllide (rxn04154; conditional)
  requires: Mg protoporphyrin IX monomethyl ester oxidative cyclase (aerobic) (EC 1.14.13.81)
NADPH + H+ + Divinylprotochlorophyllide <=> NADP + Protochlorophyllide (rxn04705; conditional)
  requires: Divinyl protochlorophyllide a 8-vinyl-reductase (EC 1.3.1.75)
S-Adenosyl-L-methionine + Precorrin 2 <=> S-Adenosyl-homocysteine + H+ + Precorrin 3A (rxn02775; conditional)
  requires: Cobalt-precorrin-2 C20-methyltransferase (EC 2.1.1.130) OR precorrin-2 C20-methyltransferase (EC 2.1.1.130)
NADH + O2 + 2 H+ + Precorrin 3A => H2O + NAD + Precorrin 3B (rxn03532; conditional)
  requires: Precorrin-3B synthase
S-Adenosyl-L-methionine + Precorrin 3B <=> S-Adenosyl-homocysteine + 2 H+ + Precorrin 4 (rxn03513; conditional)
  requires: Cobalt-precorrin-3b C17-methyltransferase OR precorrin-3B C17-methyltransferase (EC 2.1.1.131)
S-Adenosyl-L-methionine + Precorrin 4 <=> S-Adenosyl-homocysteine + H+ + Precorrin 5 (rxn03514; conditional)
  requires: Cobalt-precorrin-4 C11-methyltransferase (EC 2.1.1.133) OR precorrin-4 C11-methyltransferase (EC 2.1.1.133)
H2O + S-Adenosyl-L-methionine + Precorrin 5 <=> S-Adenosyl-homocysteine + Acetate + 2 H+ + Precorrin 6A (rxn03534; conditional)
  requires: Precorrin-6A synthase (EC 2.1.1.152) OR precorrin-6A synthase (deacetylating) (EC 2.1.1.152)
2 S-Adenosyl-L-methionine + CoproporphyrinogenIII => 2 CO2 + 2 L-Methionine + ProtoporphyrinogenIX + 2 5'-Deoxyadenosine (rxn04704; conditional)
  requires: Similar to coproporphyrinogen III oxidase, oxygen-independent (EC 1.3.99.22) OR Coproporphyrinogen III oxidase, oxygen-independent (EC 1.3.99.22)
ProtoporphyrinogenIX + 3 mql7 <=> Protoporphyrin + 3 Menaquinol (rxn16331; conditional)
  requires: protoporphyrinogen IX dehydrogenase (menaquinone) (EC 1.3.5.3)
ATP + 1-Aminopropan-2-ol + Adenosylcobyric acid => ADP + Phosphate + H+ + Adenosyl cobinamide (rxn05054; conditional)
  requires: Adenosylcobinamide-phosphate synthase OR adenosylcobinamide-phosphate synthase (EC 6.3.1.10)
H2O + Mg-Protoporphyrin IX 13-monomethyl ester + A <=> 13(1)-Hydroxy-Mg-protoporphyrin IX 13-monomethyl ester + AH2 (rxn11665; conditional)
  requires: Mg-protoporphyrin IX monomethyl ester oxidative cyclase (anaerobic) (EC 1.14.13.81)
13(1)-Hydroxy-Mg-protoporphyrin IX 13-monomethyl ester + A <=> 13(1)-Oxo-Mg-protoporphyrin IX 13-monomethyl ester + AH2 (rxn11666; conditional)
  requires: Mg-protoporphyrin IX monomethyl ester oxidative cyclase (anaerobic) (EC 1.14.13.81)
13(1)-Oxo-Mg-protoporphyrin IX 13-monomethyl ester + A <=> Divinylprotochlorophyllide + AH2 (rxn11667; conditional)
  requires: Mg-protoporphyrin IX monomethyl ester oxidative cyclase (anaerobic) (EC 1.14.13.81)
NAD + 7-Hydroxychlorophyllide a <=> NADH + H+ + Chlorophyllide b (rxn14031; conditional)
NADP + 7-Hydroxychlorophyllide a <=> NADPH + H+ + Chlorophyllide b (rxn14224; conditional)
  requires: chlorophyll(ide) b reductase (EC 1.1.1.294)
2 H+ + Chlorophyllide + Reducedferredoxin <=> Oxidizedferredoxin + 3-Vinylbacteriochlorophyllide a (rxn15923; conditional)
  requires: Chlorophyllide reductase subunit BchX (EC 1.18.-.-) AND Chlorophyllide reductase subunit BchZ (EC 1.18.-.-) AND Chlorophyllide reductase subunit BchY (EC 1.18.-.-)
2 ADP + 2 Phosphate + Chlorophyllide + Oxidizedferredoxin <=> 2 H2O + 2 ATP + Protochlorophyllide + Reducedferredoxin (rxn39679; conditional)
  requires: Light-independent protochlorophyllide reductase iron-sulfur ATP-binding protein ChlL (EC 1.3.7.7) AND Light-independent protochlorophyllide reductase subunit B (EC 1.3.7.7) AND Light-independent protochlorophyllide reductase subunit N (EC 1.3.7.7)
2 H+ + Reducedferredoxin + 3-Hydroxyethylchlorophyllide a <=> Oxidizedferredoxin + 3-Hydroxyethylbacteriochlorophyllide a (rxn15930; conditional)
  requires: Chlorophyllide reductase subunit BchX (EC 1.18.-.-) AND Chlorophyllide reductase subunit BchZ (EC 1.18.-.-) AND Chlorophyllide reductase subunit BchY (EC 1.18.-.-)
H2O + 3-Vinylbacteriochlorophyllide a <=> 3-Hydroxyethylbacteriochlorophyllide a (rxn15924; conditional)
  requires: 2-vinyl bacteriochlorophyllide hydratase BchF (EC 4.2.1.-)
H2O + Chlorophyllide + H+ <=> 3-Hydroxyethylchlorophyllide a (rxn15929; conditional)
  requires: 2-vinyl bacteriochlorophyllide hydratase BchF (EC 4.2.1.-)
H+ + 2 Reducedferredoxin + 7(1)-Hydroxychlorophyll a <=> H2O + Chlorophyll a + 2 Oxidizedferredoxin (rxn15941; conditional)
  requires: 7-hydroxymethyl chlorophyll a reductase (EC 1.17.7.2)
3 O2 + ProtoporphyrinogenIX <=> 3 H2O2 + Protoporphyrin (rxn20627; conditional)
  requires: Protoporphyrinogen IX oxidase, aerobic, HemY (EC 1.3.3.4)

Name of this pathway: Porphyrin and chlorophyll metabolism